MNXR136789: reaction in the MetaNetX namespace

Reaction: (-)-demecolcine (MNXM30282) = N-Formyldemecolcine (MNXM7570)
Not balanced or not checked.
Compounds:
- (-)-demecolcine (MNXM30282; chebi:4393), C21H25NO5, charge 0, SMILES CN[C@H]1CCC2=CC(OC)=C(OC)C(OC)=C2C2=CC=C(OC)C(=O)C=C21
- N-Formyldemecolcine (MNXM7570; chebi:80675), C22H25NO6, charge 0, SMILES COC1=CC=C2C(=CC1=O)[C@@H](N(C)C=O)CCC1=CC(OC)=C(OC)C(OC)=C12

The same reaction in each source database:
- ModelSEED rxn12097: N-Formyldemecolcine = Colcemid
